Reaction: S-adenosyl-L-homocysteine + 3-methylxanthine + H(+) = S-adenosyl-L-methionine + xanthine
Mass and charge balanced.
Compounds:
- S-adenosyl-L-homocysteine (MNXM1102167; chebi:57856), C14H20N6O5S, charge 0, SMILES NC1=NC=NC2=C1N=CN2[C@@H]1O[C@H](CSCC[C@H]([NH3+])C(=O)[O-])[C@@H](O)[C@H]1O
- 3-methylxanthine (MNXM1890; chebi:62208), C6H6N4O2, charge 0, SMILES CN1C(=O)NC(=O)C2=C1N=CN2
- H(+) (MNXM1; mnx:PROTON), H, charge 1, SMILES [H+]
- S-adenosyl-L-methionine (MNXM1363767; chebi:59789), C15H23N6O5S, charge 1, SMILES C[S+](CC[C@H]([NH3+])C(=O)[O-])C[C@H]1O[C@@H](N2C=NC3=C2N=CN=C3N)[C@H](O)[C@@H]1O
- xanthine (MNXM174; chebi:17712), C5H4N4O2, charge 0, SMILES O=C1NC(=O)C2=C(NC=N2)N1

The same reaction in each source database:
- MetaCyc: S-adenosyl-L-methionine + xanthine => H+ + 3-methylxanthine + S-adenosyl-L-homocysteine
- ModelSEED: S-Adenosyl-L-methionine + XAN = S-Adenosyl-homocysteine + H+ + 3-Methylxanthine

Names: RXN-7602.c

Source identifiers: MetaCyc RXN-7602, ModelSEED rxn24324
MetaNetX MNXR121968
